Pathway figure: Exosomal CTCF Confers Cisplatin Resistance in Osteosarcoma by Promoting Autophagy via the IGF2-AS/miR-579-3p/MSH6 Axis
Paper: Exosomal CTCF Confers Cisplatin Resistance in Osteosarcoma by Promoting Autophagy via the IGF2-AS/miR-579-3p/MSH6 Axis. Haibo Zhan, et al. J Oncol. 2022;2022:9390611. PMC9175095, F8
Automatic matches of the figure's words to Homo sapiens gene names (unchecked): CTCF, IGF2-AS, MSH6

Caption: The graphical summary of the function and mechanism of exosomal CTCF in OS. CDDP-resistant OS cell-derived exosomal CTCF activates the IGF2-AS/miR-579-3p/MSH6 axis-mediated autophagy signaling pathway to enhance OS cell resistance to CDDP.
